Compound: Chondrochloren A
KEGG compound C22939
Also called: (2R,3R,4R,5E,8S,9S,10R)-N-[(Z)-2-(3-Chloro-4-hydroxyphenyl)ethenyl]-3,9-dihydroxy-2,4-dimethoxy-6,8,10-trimethyl-7-oxotetradec-5-enamide

Reactions:
* 1'-Carboxy-chondrochloren A + FAD <=> Chondrochloren A + CO2 + FADH2 (R13351, EC 4.1.1.129)
